MNXR97637: DUDP transport via ATP antiport

Reaction: ATP [side 1] + dUDP [side 2] = ATP [side 2] + dUDP [side 1]
Mass and charge balanced. Transport between compartments.
Compounds:
- ATP (MNXM3; chebi:30616), C10H12N5O13P3, charge -4, SMILES NC1=NC=NC2=C1N=CN2[C@@H]1O[C@H](COP(=O)([O-])OP(=O)([O-])OP(=O)([O-])[O-])[C@@H](O)[C@H]1O
- dUDP (MNXM572; chebi:60471), C9H11N2O11P2, charge -3, SMILES O=C1C=CN([C@H]2C[C@H](O)[C@@H](COP(=O)([O-])OP(=O)([O-])[O-])O2)C(=O)N1

The same reaction in each source database:
- BiGG DNDPt19m (DUDP transport via ATP antiport): ATP C10H12N5O13P3 [cytosol] + DUDP C9H11N2O11P2 [mitochondrion] = DUDP C9H11N2O11P2 [cytosol] + ATP C10H12N5O13P3 [mitochondrion]
- VMH DNDPt19m: ATP [mitochondrion] + dUDP [cytosol] => ATP [cytosol] + dUDP [mitochondrion]
